hsa-miR-6865-3p
Homo sapiens, miRTarBase

Content: experimentally tested microRNA to target interactions; genes are those of the organism named

Weak evidence from HITS-CLIP, PMID 19536157 (15):
GRID2IP, APOA5, RPL10A, YTHDF3, FAM221B, UBD, PSME3, VPREB1, KIFC3, NUDT16, YWHAH, BTN3A2, TMEM151B, ZBTB8B, MTF1

Weak evidence from HITS-CLIP, PMID 23313552 (7):
- PRY (PTPN13 like Y-linked)
- SMC2 (structural maintenance of chromosomes 2)
- ATG9A (autophagy related 9A)
- RREB1 (ras responsive element binding protein 1)
- ANKRD13A (ankyrin repeat domain 13A)
- LRFN1 (leucine rich repeat and fibronectin type III domain containing 1)
- PRY2 (PTPN13 like Y-linked 2)

Weak evidence from HITS-CLIP, PMID 23824327 (59):
AMOTL2, API5, BLTP3B, C1orf116, C6, C6orf89, CACNB2, CCS, COPS7B, DNAJA4, DRC5, DSN1, EHD3, EZH2, FAHD1, FOXK2, GFPT1, GPC4, GSR, HOXA9, ITGAL, KCNN3, KIAA1549, KLF2, LINC00598,
LRCH3, MAVS, MDM2, NDNF, PANK1, PHF20, PI4K2B, RAB11FIP1, RAP2A, RBM33, RNF168, SACK1F, SERPINC1, SH3BP5L, SLAMF1, SLC35A2, SLC44A1, SRM, STAG2, STOML1, SURF6, SYNGR1, TRIP11, UBN1, UHMK1,
WDR5, WNT9A, YY2, ZBTB21, ZMAT3, ZNF431, ZNF445, ZNF785, ZNF831

Weak evidence from HITS-CLIP, PMID 24906430 (3):
STX1B, FEM1A, VAV3

Weak evidence from PAR-CLIP, PMID 20371350 (3):
- GATAD2B (GATA zinc finger domain containing 2B)
- LIMA1 (LIM domain and actin binding 1)
- OIP5 (Opa interacting protein 5)

Weak evidence from PAR-CLIP, PMID 21572407 (1):
- BCL2L15 (BCL2 like 15)

Weak evidence from PAR-CLIP, PMID 22012620 (3):
PFKFB3, KIFC1, MARCHF4

Weak evidence from PAR-CLIP, PMID 22100165 (1):
- MOCOS (molybdenum cofactor sulfurase)

Weak evidence from PAR-CLIP, PMID 22291592 (3):
CLCN6, DCTN5, GATA6

Weak evidence from PAR-CLIP, PMID 23446348 (2):
ELOVL5, SCD

Weak evidence from PAR-CLIP, PMID 23592263 (1):
CORO7

Weak evidence from PAR-CLIP, PMID 26701625 (4):
CDK16, FSTL1, RUSF1, TXNRD3

Weak evidence from PAR-CLIP, PMID 27292025 (4):
- NUDT9 (nudix hydrolase 9)
- RETSAT (retinol saturase)
- CANT1 (calcium activated nucleotidase 1)
- KDM6B (lysine demethylase 6B)
